Pathway figure: Oncocytic Adrenocortical Carcinoma With Low 18F-FDG Uptake and the Absence of Glucose Transporter 1 Expression
Paper: Oncocytic Adrenocortical Carcinoma With Low 18F-FDG Uptake and the Absence of Glucose Transporter 1 Expression. Naru Babaya, et al. J Endocr Soc. 2021 Nov 1;5(11):bvab143. PMC8423427, F3
Automatic matches of the figure's words to Homo sapiens gene names (unchecked): STAR, GUCY2C, CD163L1, HSD3B1, SULT2A1, HSD17B1

Caption: The steroid synthesis pathway and photomicrographs of immunohistochemical labeling of steroid synthases in the resected tumor. The tumor was positive for steroidogenic acute regulatory protein (StAR), 21-hydroxylase, 11β-hydroxylase (CYP11β1), 17α-hydroxylase, DHEA-sulfotransferase (DHEA-ST), and 17β-hydroxysteroid dehydrogenase (HSD) 5 (17β-HSD5). The tumor was negative for 3β-HSD and 18-hydroxylase (CYP11β2). Blue dotted lines show related enzymes. Bold arrows mean “convertible” because of the existence of related enzymes. Dotted arrows mean “difficult to convert” because of low-level related enzymes. Scale bar: 100 μm. Abbreviations: DHEA: dehydroepiandrosterone, DOC: deoxycorticosterone.
